Caption: Schematic overview of the MHC-I antigen processing and presentation pathway in SARS-CoV-2 infection. Following SARS-CoV-2 infection rs2248374-A ERAP2 expressing cells produce wild type ERAP2 (ERAP2-wt) which can homodimerize or heterodimerize with ERAP1-wt (ERAP2-wt + ERAP2-wt; ERAP1-wt + ERAP2-wt), in order to process viral antigens to be presented on cell surface for recognition by specific CD8+ cytotoxic T lymphocyte (CTL) clones. Rs2248374-G ERAP2 expressing cells may also produce an alternative spliced isoform: ERAP2-ISO3. This variant, unlike ERAP2-wt, lack the catalytic domain but can still heterodimerize with both ERAP2-wt and ERAP1-wt. As a result, these unconventional heterodimers (ISO3 + ERAP2-wt; ISO3 + ERAP1-wt) may process viral antigens differently from the canonical ones, generating an alternative antigenic repertoire. This in turn may activate other CTL clones possibly triggering a more or less protective immune system response. ER: Endoplasmic reticulum; TAP:
Paper: Antigen presentation in SARS-CoV-2 infection: the role of class I HLA and ERAP polymorphisms. Irma Saulle, et al. Hum Immunol. 2021 Aug;82(8):551-560. PMC8108382, F1
Pathway figure: Antigen presentation in SARS-CoV-2 infection: the role of class I HLA and ERAP polymorphisms
